Dimethyldithiocarbamate
Danio rerio, Comparative Toxicogenomics Database, MeSH D004125

Dimethyldithiocarbamate results in increased expression of mRNA:
- col2a1a, tbxta (PMID 16797628)

Dimethyldithiocarbamate affects the expression of mRNA:
- myod1 (PMID 16797628)
